Organism: Homo sapiens

Steps (the source gives no order):

(1) AOC3 deaminates BZAM
Membrane primary amine oxidase (AOC3, aka vascular adhesion protein 1, VAP-1) is a membrane-bound, dimeric enzyme that can catalyse the oxidative deamination of primary amines such as benzylamine (BZAM) and methyalmine to their respective aldehydes (Kaitaniemi et al. 2009, Bour et al. 2007). It is widely expressed with highest expression in peripheral lymph nodes, hepatic endothelia, appendix, lung and small intestine (Smith et al. 1998).
H2O + BZAM + O2 => H2O2 + BZAL + H+ + NH3
Compartment: extracellular region
Catalysed by: AOC3 dimer:2xCu2+:4xCa2+ [plasma membrane], primary methylamine oxidase activity (EC 1.4.3.21)
Where:
  BZAM = benzylaminium
  BZAL = benzaldehyde
  AOC3 dimer:2xCu2+:4xCa2+ = complex of AOC3 dimer, 2 Cu2+, 4 Ca2+
  AOC3 dimer = complex of 2 AOC3
Evidence (PubMed): 19588076, 9653080, 17400359

(2) EPHX1 hydrates BaP4,5O to BaP4,5-DHD
Microsomal epoxide hydrolase 1 (EPHX1) is involved in the metabolism of many potentially carcinogenic and/or genotoxic epoxides, such as those derived from the oxidation of polyaromatic hydrocarbons. It catalyses the hydration of arene and aliphatic epoxides to less reactive and more water-soluble dihydrodiols. An example substrate is epoxide benzo(a)pyrene 4,5-oxide (BaP4,5O), hydrated to benzo(a)pyrene 4,5-dihydrodiol (BaP4,5DHD) (Hosagrahara et al. 2004, Fretland & Omiecinski 2000).
BaP4,5O + H2O => BaP4,5-DHD
Compartment: cytosol
Catalysed by: EPHX1 [endoplasmic reticulum membrane], cis-stilbene-oxide hydrolase activity (EC 3.3.2.9)
Where:
  BaP4,5O = Benzo[a]pyrene-4,5-oxide
  BaP4,5-DHD = Benzo[a]pyrene-cis-4,5-dihydrodiol
Evidence (PubMed): 11154734, 15535985

(3) BPHL hydrolyses VACV to ACV
Valacyclovir (VACV) is the 5'-valyl ester prodrug of acyclovir (ACV), an effective anti-herpetic drug. Systemic bioavailability of ACV in humans is up to five times higher when administered orally as the prodrug. After intestinal absorption, valacyclovir hydrolase (BPHL) mediates the rapid and complete hydrolysis to VACV to ACV (Kim et al. 2003, Lai et al. 2008). The subcellular location of human BPHL is unknown but rat Bhpl localises to the mitochondrial membrane (Kim et al. 2003).
VACV + H2O => L-Val + ACV
Compartment: cytosol
Catalysed by: BPHL [mitochondrial outer membrane], alpha-amino-acid esterase activity (EC 3.1.1.43)
Where:
  VACV = valacyclovir
  L-Val = L-valine zwitterion
  ACV = acyclovir
Evidence (PubMed): 18256025, 12732646

(4) CMBL hydrolyses OM to OLMS
Carboxymethylenebutenolidase homolog (CMBL) is a cytosolic hydrolase enzyme present in liver and intestine. It is able to hydrolyse medoxomil-type pro-drugs to their pharmacologically active metabolites. Olmesartan medoxomil (OM) is an angiotensin II type 1 receptor antagonist widely prescribed as an antihypertensive agent. It is hydrolysed by CMBL to its active metabolite olmesartan (OLMS) (Ishizuka et al 2010). True physiological substrates of CMBL remain unknown.
H2O + OM => diketone + OLMS
Compartment: cytosol
Catalysed by: CMBL, hydrolase activity (EC 3)
Where:
  OM = Olmesartan medoxomil
  OLMS = olmesartan [Guide to Pharmacology:591]
Evidence (PubMed): 20177059

(5) NQO2:FAD dimer reduces quinones to hydroquinones
Quinone reductases 1 and 2 (NQO1 and NQO2) comprise the mammalian quinone reductase family of enzymes responsible for performing FAD-mediated reductions of quinone substrates. In contrast to NQO1, which uses NADPH as a co-substrate, NQO2 uses a rare group of hydride donors, N-methyl or N-ribosyl nicotinamide (RFDHN). NQO2 is active in dimeric form, binding one FAD group per subunit (Wu et al. 1997). NQO2 can transform certain quinone substrates into more highly reactive compounds capable of causing cellular damage (Celli et al. 2006, Knox et al. 2000).
Melatonin (MLT) has antioxidant effects and is able to bind NQO2, inhibiting its activity. Inhibition of NQO2 may lead to protection of cells against the production of highly reactive species (Calamini et al. 2008). Resveratrol is a phyto-polyphenol that is present in grapes and in significant amounts in grape juice and wines, particularly red wine. Resveratrol was found to be an anti-oxidant and a cancer chemopreventive agent (Jang et al. 1997). Its presence in red wine was also suggested to have cardioprotective effects, the so-called “French paradox”; an observation of lower incidence of cardiovascular disease in some French regions where red wine and saturated fats are consumed in greater quantities than in the US (Renaud & de Lorgeril 1992, Bradamante et al. 2004). The highest affinity target of resveratrol is NQO2. By inhibiting NQO2, resveratrol may protect cells against reactive intermediates and eventually cancer (Buryanovskyy et al. 2004, St John et al. 2013).
quinone + RFDHN => quinol + RFNA
Compartment: cytosol
Catalysed by: NQO2:FAD dimer, dihydronicotinamide riboside quinone reductase activity (EC 1.10.5.1)
Inhibited by: resveratrol | MLT
Where:
  RFDHN = 1-(beta-D-ribofuranosyl)-1,4-dihydronicotinamide
  quinol = hydroquinone
  RFNA = N-ribosylnicotinamide
  NQO2:FAD dimer = complex of 2 NQO2:FAD
  NQO2:FAD = complex of NQO2, FAD(3-)
  MLT = melatonin
Evidence (PubMed): 8985016, 15492766, 16765324, 1351198, 18254726, 9367528, 23953689, 15350128, 10945627

(6) CES1 trimer.CES2 hydrolyse COCN to BEG
Cocaine (COCN) is an addictive, psychoactive alkaloid that is primarily inactivated by hydrolysis to benzoylecgonine (BEG), the major urinary metabolite of the drug. Human liver carboxylesterases 1 and 2 (CES1 and 2), located in the ER lumen, are involved in the detoxification of xenobiotics and can hydrolyse COCN to BEG (Brzezinski et al. 1994, Pindel et al. 1997). CES1 is functional as a homotrimer or homohexamer (Bencharit et al. 2003) whereas CES2 is monomeric.
COCN + H2O => BEG + MeOH + H+
Compartment: endoplasmic reticulum lumen
Catalysed by: CES1 trimer, CES2, carboxylic ester hydrolase activity (EC 3.1.1.1)
Where:
  COCN = cocaine
  BEG = ecgonine benzoate
  MeOH = methanol
  CES1 trimer, CES2 = any of CES1 trimer, CES2
  CES1 trimer = complex of 3 CES1
Evidence (PubMed): 12725862, 9169443, 7980644

(7) AOC1 deaminates Hist
Amiloride-sensitive, copper-containing amine oxidase (AOC1) can catalyse the oxidative deamination of diamines, particularly histamine (Hist) (McGrath et al. 2009). Histamine is involved in allergic and immune responses.
Hist + H2O + O2 => H2O2 + I4AH + H+ + NH3
Compartment: extracellular region
Catalysed by: AOC1 dimer:2xCu2+:4xCa2+ [plasma membrane], histamine oxidase activity (EC 1.4.3.22)
Where:
  Hist = histaminium
  I4AH = imidazole-4-acetaldehyde
  AOC1 dimer:2xCu2+:4xCa2+ = complex of 2 Cu2+, 4 Ca2+, 2 AOC1
Evidence (PubMed): 19764817

(8) AOC2 deaminates TYR
Retina-specific copper amine oxidase (AOC2) is present on the cell surface of most cells but especially retinal cells. It is classed as a semicarbazide-sensitive amine oxidase (SSAO) and catalyses the oxidative deamination of aromatic amines such as tyramine (TYR, shown here), 2-phenylethylamine and tryptamine (Kaitaniemi et al. 2009, Bour et al. 2007). Overexpression of AOC2 could result in tissue destruction seen in ocular pathologies.
H2O + tyramine + O2 => 4HPAA + H2O2 + H+ + NH3
Compartment: extracellular region
Catalysed by: AOC2 [plasma membrane], primary methylamine oxidase activity (EC 1.4.3.21)
Where:
  4HPAA = (4-hydroxyphenyl)acetaldehyde
Evidence (PubMed): 19588076, 17400359

(9) AADAC deacetylates PHEN
Esterases contribute to the metabolism of ~10% of therapeutic drugs. Esterases hydrolyse compounds that contain ester, amide, and thioester bonds, which result in prodrug activation or detoxification. Arylacetamide deacetylase (AADAC) is involved in the hydrolysis of flutamide, phenacetin, and rifamycins. AADAC is associated with adverse drug reactions as hydrolytic metabolites of flutamide and phenacetin are associated with hepatotoxicity and nephrotoxicity/hematotoxicity, respectively. Phenacetin (PHEN) is a mild analgesic/antipyretic drug, widely used from its introduction in 1887 until its ban in 1983. It was banned because of its adverse effects, which include increased risk of certain cancers and kidney damage. It is metabolised into paracetamol, which replaced it as an over-the-counter medication following the ban on PHEN. AADAC hydrolyses PHEN to the p-phenetidine metabolite which is a nephrotoxicant (Watanabe et al. 2010, Fukami & Yokoi 2012).
PHEN + H2O => acetyl group + p-phenetidine
Compartment: cytosol
Catalysed by: AADAC [endoplasmic reticulum membrane], deacetylase activity
Where:
  PHEN = phenacetin
  p-phenetidine = 4-ethoxyaniline
Evidence (PubMed): 22813719, 20542992

(10) CYP3A4, CYP2B6 bind ritonavir
Ritonavir binds and inhibits Cytochrome P450 3A4 (CYP3A4), the most broadly active drug metabolizing enzyme in humans. CYP3A4 oxidizes and clears over half of all administered pharmaceuticals due to its promiscuity, including antiretroviral drugs such as those used to treat HIV infection (Ernest et al. 2005). Ritonavir can thereby enhance bioavailability and prolong the plasma half life of antiretroviral drugs (Kharasch et al. 2008, Greenblatt & Harmatz 2015).
Ritonavir treatment is currently being investigated for patients with COVID-19 (many clinical trials, example registration nos. ChiCTR2000029603, ChiCTR2000029539, NCT04261270, NCT04255017) (Martinez 2020, Ortega et al. 2020, Cao et al. 2020, Deng et al. 2020, Harrison 2020). It turns out however that the best use of ritonavir is in combination with the SARS-CoV-2 nsp5 inhibitor nirmatrelvir, the combination approved and sold as Paxlovid (NCT04960202).
A-84538 [cytosol] + CYP3A4, CYP2B6 [endoplasmic reticulum membrane] => CYP3A4,CYP2B6:ritinovir [endoplasmic reticulum membrane]
Where:
  A-84538 = ritonavir [Guide to Pharmacology:8804]
  CYP3A4, CYP2B6 = any of CYP2B6, CYP3A4
  CYP3A4,CYP2B6:ritinovir = complex of A-84538, CYP3A4, CYP2B6
Evidence (PubMed): 32205870, 32210741, 32152082, 25923589, 32187464, 15523003, 32171872, 18285471

(11) MARC1,MARC2 reduce N-hydroxylated compounds
Mitochondrial amidoxime-reducing components 1 and 2 (MARC1 and 2) are Mo-molybdopterin (Mo-MPT) cofactor-dependent, outer mitochondrial membrane-associated enzymes capable of reducing N-hydroxylated prodrugs and N-hydroxy-L-arginine (NOHA) and N-hydroxy-N-methyl-L-arginine (NHAM) into L-arginine and N(delta)-methyl-L-arginine, respectively. They are components of an N-hydroxylated prodrug-converting complex, also containing cytochrome b5 (CYB5B) and NADH cytochrome b5 reductase 3 (CYB5R3) (Jakobs et al. 2014, Gruenewald et al. 2008, Ott et al. 2014, 2015). The reduction of NOHA is described in this reaction.
NADH + H+ + NOHA => L-Arg + H2O + NAD
Compartment: cytosol
Catalysed by: MARC1:Mo-MPT:MARC2:Mo-MPT:CYB5B:CYB5R3 [mitochondrial outer membrane], oxidoreductase activity (EC 1)
Where:
  NOHA = N(omega)-hydroxyarginine
  L-Arg = L-argininium(1+)
  MARC1:Mo-MPT:MARC2:Mo-MPT:CYB5B:CYB5R3 = complex of MARC2:Mo-MPT, MARC1:Mo-MPT, MyrG-CYB5R3(2-301), CYB5B
  MARC2:Mo-MPT = complex of MARC2 (MTARC2), Mo-MPT
  Mo-MPT = Mo-molybdopterin cofactor
  MARC1:Mo-MPT = complex of MARC1 (MTARC1), Mo-MPT
  MyrG-CYB5R3(2-301): with N-myristoylglycine at 2
Evidence (PubMed): 25425164, 25144769, 19053771, 24423752

(12) CBR3 reduces DOX to DOXOL
The anthracycline doxorubicin (DOX, adriamycin) is a widely-used chemotherapeutic agent effective against a broad range of malignant neoplasms, including blood cancers, carcinomas, and sarcomas. Its use is dose-limited by off-target complications, namely cardiomyopathies. Doxorubicinol (DOXOL, adriamycinol), an alcohol metabolite of doxorubicin, has been implicated in the cardiotoxicity observed in doxorubicin-treated patients (Olson et al. 1998). In a mouse model, carbonyl reductase [NADPH] 3 (Cbr3) is able to catalyse the NADPH-dependent two-electron reduction of DOX to DOXOL but at a much lower efficiency than its well-characterised family member Cbr1 (Schaupp et al. 2015). Naturally occurring variants of human CBR3 can significantly alter anthracycline metabolism (Bains et al. 2010). Inhibition of CBRs may provide protection from doxorubicinol cardiotoxicity.
NADPH + doxorubicin => DOXOL + NADP+
Compartment: cytosol
Catalysed by: CBR3, carbonyl reductase (NADPH) activity (EC 1.1.1.184)
Where:
  doxorubicin = doxorubicin [Guide to Pharmacology:7069]
  DOXOL = doxorubicinol
Evidence (PubMed): 20007405, 2897122, 25446851

(13) CYP3A4 binds CYP3A4 inhibitors
These compounds are inhibitors of cytochrome P450 3A enzymes (von Moltke et al. 1999, Yeo & Yeo 2001, Xu et al. 2010, Temesgen 2013, Greenblatt & Harmatz 2015). Cytochrome P450 3A4 (CYP3A4) is the most broadly active drug-metabolizing enzyme in humans. It oxidizes and clears over half of all administered pharmaceuticals due to its promiscuity. By inhibiting CYP3A4, these drugs can enhance bioavailability and prolong the plasma half-life of antiretroviral drugs such as those used to treat HIV infection.
CYP3A4 inhibitors [cytosol] + CYP3A4 [endoplasmic reticulum membrane] => CYP3A4:CYP3A4 inhibitors [endoplasmic reticulum membrane]
Where:
  CYP3A4 inhibitors = any of R-41400, Tao®, BMY-13754, A-84538, verapamil, cobicistat
  R-41400 = ketoconazole [Guide to Pharmacology:2568]
  Tao® = troleandomycin [Guide to Pharmacology:10209]
  BMY-13754 = nefazodone [Guide to Pharmacology:7247]
  verapamil = verapamil [Guide to Pharmacology:2406]
  cobicistat = cobicistat [Guide to Pharmacology:7535]
  CYP3A4:CYP3A4 inhibitors = complex of CYP3A4 inhibitors, CYP3A4
Evidence (PubMed): 24900196, 10445380, 25923589, 11422004, 23616950

(14) CES3 hydrolyses CHEST to CHOL and LCFA(-)
In macrophage foam cells, the hydrolysis of cholesteryl esters (CHESTs) is the rate-limiting step in the removal of free cholesterol (CHOL) from these cells. CHOL is transported via transport vesicles and can be used for cellular functions or removed from the cell by ABCA1 to create new HDL particles. Accumulation of CHESTs in macrophage foam cells is key to atherosclerotic plaque formation and occurs as a result of an imbalance between CHOL influx and efflux pathways. The main hydrolase that hydrolyses CE in macrophages is neutral cholesterol ester hydrolase 1 (NCEH1). Carboxylesterases (CESs), usually involved in the hydrolysis of drugs, can also hydrolyse CHESTs with CES1 responsible for >70% of the total CES hydrolytic activity in macrophages, thus playing an important antiatherogenic role. CES1 knockdown studies reveal a compensatory increase in the expression of CES3, expressed at <30% of the level of CES1 in human macrophages, which restores intracellular CHEST hydrolytic activity and CHOL efflux (Zhao et al. 2012). Human CES3 isoproteins are predicted to be either secreted or retained in the cytosol (Holmes et al. 2010) but the exact location is currently unknown.
CHEST [lipid droplet] + H2O [cytosol] => LCFA(-) [cytosol] + CHOL [transport vesicle membrane]
Catalysed by: CES3 [cytosol], carboxylic ester hydrolase activity (EC 3.1.1.1)
Where:
  CHEST = cholesteryl ester
  LCFA(-) = long-chain fatty acid anion
  CHOL = cholesterol
Evidence (PubMed): 20422440, 22700792
Leads on, in another pathway, to: ABCA1-mediated transport of intracellular cholesterol to the cell surface

(15) ALD3A1 oxidises 4HPCP to CXPA
Aldehyde dehydrogenase 3A1 (ALDH3A1) plays an important role in cancer chemo-resistance by oxidising activated forms of oxazaphosphorine drugs such as 4-hydroperoxycyclophosphamide (4HPCP) to the inactive metabolite carboxy-phosphamide (CXPA) (Moreb et al. 2007, Parajuli et al. 2014).
4HPCP + H2O + NADP+ => NADPH + CXPA + H+
Compartment: cytosol
Catalysed by: ALDH3A1, aldehyde dehydrogenase [NAD(P)+] activity (EC 1.2.1.5)
Activated by: AHR:TCDD:ARNT [nucleoplasm]
Inhibited by: AHRR:ARNT [nucleoplasm]
Where:
  4HPCP = 4-hydroperoxycyclophosphamide
  CXPA = Carboxyphosphamide
  AHR:TCDD:ARNT = complex of AHR:TCDD, ARNT, ARNT2
  AHR:TCDD = complex of TCDD, AHR
  TCDD = 2,3,7,8-tetrachlorodibenzodioxine
  ARNT, ARNT2 = any of ARNT, ARNT2
  AHRR:ARNT = complex of AHRR, ARNT, ARNT2
Evidence (PubMed): 16614850, 24677340

Participating genes (sub-pathways included) (105): AADAC, ACSS1, ACSS2, ADH1A, ADH1B, ADH1C, ADH4, ADH5, ADH6, ADH7, AHR, AHRR, AIP, ALDH1A1, ALDH1B1, ALDH2, ALDH3A1, AOC1, AOC2, AOC3, ARNT, ARNT2, BPHL, CBR3, CES1, CES2, CES3, CMBL, CYB5B, CYB5R3, CYP11A1, CYP11B1, CYP11B2, CYP19A1, CYP1A1, CYP1A2, CYP1B1, CYP21A2, CYP24A1, CYP26A1, CYP26B1, CYP26C1, CYP27A1, CYP27B1, CYP2A13, CYP2A6, CYP2A7, CYP2B6, CYP2C18, CYP2C19, CYP2C8, CYP2C9, CYP2D6, CYP2E1, CYP2F1, CYP2J2, CYP2R1, CYP2S1, CYP2U1, CYP2W1, CYP39A1, CYP3A4, CYP3A43, CYP3A5, CYP3A7, CYP46A1, CYP4A11, CYP4A22, CYP4B1, CYP4F11, CYP4F12, CYP4F2, CYP4F22, CYP4F3, CYP4F8, CYP4V2, CYP51A1, CYP7A1, CYP7B1, CYP8B1, EPHX1, FDX1, FDX2, FDXR, FMO1, FMO2, FMO3, HSP90AB1, MAOA, MAOB, MTARC1, MTARC2, NCOA1, NCOA2, NQO2, NR1H4, PAOX, POMC, POR, PTGES3, PTGIS, PTGS1, RXRA, SMOX, TBXAS1

Name of the pathway: Phase I - Functionalization of compounds
Reactome R-HSA-211945; GO: xenobiotic metabolic process (GO:0006805)

Part of: Biological oxidations
Contains the pathways:
- FMO oxidises nucleophiles
- Cytochrome P450 - arranged by substrate type
- Aryl hydrocarbon receptor signalling
- Amine Oxidase reactions
- COX reactions
- Ethanol oxidation

Phase 1 of metabolism is concerned with functionalization, that is the introduction or exposure of functional groups on the chemical structure of a compound. This provides a 'handle' for phase 2 conjugating species with which to react with. Many xenobiotics are lipophilic and almost chemically inert (e.g. PAHs) so would not necessarily undergo a phase 2 reaction. Making them more chemically reactive would facilitate their excretion but also increases their chance of reacting with cellular macromolecules (e.g. proteins, DNA). There is a fine balance between producing a more reactive metabolite and conjugation reactions.
There are two groups of enzymes in phase 1 - oxidoreductases and hydrolases. Oxidoreductases introduce an oxygen atom into or remove electrons from their substrates. The major oxidoreductase enzyme system is called the P450 monooxygenases. Other systems include flavin-containing monooxygenases (FMO), cyclooxygenases (COX) and monoamine oxidases (MAO). Hydrolases hydrolyse esters, amides, epoxides and glucuronides.
Evidence (PubMed): 16584116, 12369887, 17125408